MNXR122351: reaction in the MetaNetX namespace

Reaction: a reduced flavin (MNXM728238) + levopimaradienal (MNXM734867) + O2 (MNXM735438) = an oxidized flavin (MNXM729100) + levopimaric acid (MNXM741029) + H2O (WATER)
Not balanced or not checked.
Compounds:
- a reduced flavin (MNXM728238; chebi:62787), C12H11N4O2*, charge 0, SMILES [*]N1C2=CC(C)=C(C)C=C2NC2=C1NC(=O)NC2=O
- levopimaradienal (MNXM734867; metacycM:CPD-8707), C20H30O, charge 0, SMILES CC(C)C1=CC[C@H]2C(=C1)CCC1[C@]2(C)CCC[C@@]1(C)C=O
- O2 (MNXM735438; chebi:15379), O2, charge 0, SMILES O=O
- an oxidized flavin (MNXM729100; chebi:60531), C12H8N4O2*, charge -1, SMILES [*]N1C2=CC(C)=C(C)C=C2N=C2C(=O)[N-]C(=O)N=C21
- levopimaric acid (MNXM741029; metacycM:CPD-8708), C20H29O2, charge -1, SMILES CC(C)C1=CC[C@H]2C(=C1)CCC1[C@](C)(C(=O)[O-])CCC[C@@]12C
- H2O (WATER; mnx:WATER), H2O, charge 0, SMILES [H]O[H]

The same reaction in each source database:
- MetaCyc RXN-8518: levopimaradienal + a reduced [NADPH-hemoprotein reductase] + dioxygen => levopimaric acid + an oxidized [NADPH-hemoprotein reductase] + H2O + H+
